delanzomib
organism not stated, Comparative Toxicogenomics Database, MeSH C527966

Effects on cell and tissue processes:
- delanzomib results in decreased proteasomal protein catabolic process (PMID 21634429)
